Target: EXTL3
Organism: Homo sapiens
Identifier: O43909
Protein name: Exostosin-like 3

Regulation collected from pathway and interaction resources:
1. Binding partners, no direction known: CRK [DOMINO, SPIKE; PMID 17474147]; FYN [DOMINO, SPIKE; PMID 17474147]; PIK3R1 [DOMINO, SPIKE; PMID 17474147]; PLCG1 [DOMINO, InnateDB, SPIKE; PMID 17474147]; PLEKHA5 [SPIKE; PMID 20936779]; SRC [DOMINO, SPIKE; PMID 17474147]

Intercellular roles and location: intracellular, plasma membrane, transmembrane, transmembrane predicted